Organism: Actinobacillus succinogenes (strain ATCC 55618 / DSM 22257 / CCUG 43843 / 130Z)

Sub-pathway: L-asparagine from L-aspartate (ammonia route)
Step 1 of 1: Aspartate--ammonia ligase, gene asnA (Asuc_0503), UniProt A6VLN1, EC 6.3.1.1
  L-aspartate + NH4(+) + ATP = L-asparagine + AMP + diphosphate + H(+) [RHEA:11372]
  Location: Cytoplasm
  Evidence for the pathway: by sequence model

Pathway: L-asparagine biosynthesis (amino-acid biosynthesis) in Actinobacillus succinogenes (strain ATCC 55618 / DSM 22257 / CCUG 43843 / 130Z).
